Interrelation between 4 target metabolites and 4 concurrently mutated genes
Potential predictive value of serum targeted metabolites and concurrently mutated genes for EGFR-TKI therapeutic efficacy in lung adenocarcinoma patients with EGFR sensitizing mutations. Xiaohong Han, et al. Am J Cancer Res. 2020;10(12):4266-4286. PMC7783757, F7

The interrelation between 4 target metabolites and 4 concurrently mutated genes. A. Boxplot shows the difference in the levels of Cer 36:1-3, Cer 38:1-3, SM 36:1-2, LPC 16:1 between wild-type and mutant type of ARID1A, ARID1B, BCR and RBM10 genes. Red and blue boxes represented mutant and wild-type type of the 4 genes, respectively. *P < 0.05. B. The interrelation of upstream mutated genes (ARID1A, ARID1B, BCR and RBM10) and downstream metabolic genes in sphingolipid metabolism pathway by causal-mediator network analysis. C. The interrelation of upstream mutated genes (ARID1A, ARID1B, BCR and RBM10) and downstream metabolic genes in glycerophospholipid metabolism pathway by causal-mediator network analysis. The red outlined rectangles represented 4 upstream concurrently mutated genes, blue outlined ellipse represented mediator genes, red outlined triangles represented downstream metabolic genes and black edges denoted the connections between genes.

Candidate Homo sapiens genes, from OCR of the figure and alias matching: ARID1A, ARID1B, BCR, RBM10, PLA2G2F, AGPAT2, DGKA, DGKB, PLA2G10, MAPK1, DGKE, DGKZ, PEMT, DGKD, CHKA, PLD2, LCAT, PLA2G15, GPD2, SHBG, CHAT, GPAM, ACTB, PTN, MCM6, PLCG1, A2M, HAX1, RCC1, CHGB, RB1, GNA13, RXRA, ACHE, RAB35, PLCG2, NFYC, CEBPE, DCN, MGLL, CTCF, CENPT, MLX, IMMT, CTTN, ALDOA, RHOA, ARIH2, TCF7L2, NRF1, CDK9, CSTF2, CDH1, AGK, EP300, SMAD9, HCK, CREBBP, JAK2, DLG1, PRCC, SPTLC3, SPTSSB, IL12RB1, SPTLC2, EGFR, NFYA, RERE, ABCA1, UBE2E2, BCLAF1, GATA2, CHERP, GAB2, JUN, NCOR2, RBM7, SMARCD3, ARHGAP18, CUL2, ZNF263, CDC42, SF1, MAD2L2
